Tctn2 (MGI:MGI:1915228)
GO-CAM causal activity model. Organism: Mus musculus.

Annotated activities:
- Tctn2 has protein binding; input B9d2 [PMID 22179047]
- Tctn2 has protein binding; input Mks1 [PMID 22179047]
- Tctn2 has protein binding; input B9d1 [PMID 22179047]
- Tctn2 has protein binding; input Cc2d2a [PMID 22179047]
- Tctn2 has protein binding; input Ahi1 [PMID 22179047]
- Tctn2 has protein binding; input Tctn1 [PMID 22179047]
- Tctn2 has protein binding; input Tmem17 [PMID 22179047]
- Tctn2 has protein binding; input Tmem231 [PMID 22179047]
- Tctn2 has protein binding; input Kctd10 [PMID 22179047]
Other statements:
- Tctn2 (located in ciliary transition zone) [PMID 29487109]
- Tctn2 (part of MKS complex) [PMID 22179047]